# tryptamine:oxygen oxidoreductase(deaminating)
KEGG reaction R02173

Equation
Tryptamine + H2O + Oxygen <=> Indole-3-acetaldehyde + Ammonia + Hydrogen peroxide

Compounds
  H2O (C00001, H2O)
  Oxygen (C00007, O2)
  Ammonia (C00014, NH3)
  Hydrogen peroxide (C00027, H2O2)
  Tryptamine (C00398, C10H12N2)
  Indole-3-acetaldehyde (C00637, C10H9NO)

Substrate-product pairs
  Tryptamine / Indole-3-acetaldehyde (RC00062)
  Oxygen / Hydrogen peroxide (RC02755)

Pathways
  Tryptophan metabolism (map00380)
  Metabolic pathways (map01100)

Enzymes
  diamine oxidase (EC 1.4.3.22)
  monoamine oxidase (EC 1.4.3.4)

Orthologs
  monoamine oxidase (MAO, aofH, K00274): human MAOA, MAOB
  diamine oxidase (AOC1, ABP1, K11182): human AOC1

Cross-references
  RHEA: 59419
